Relations of Homo sapiens GALK1 in PathBank, through Pathway Commons
The pairs below are inferred automatically from reactions and complexes. Any citations are for those, not for the pair itself.

GALK1 catalyses a step that follows the step catalysed by ATP5F1A; ATP5F1B; ATP5F1C; ATP5F1D; ATP5F1E; ATP5MC2; ATP5PB; MT-ATP6; SLC27A5.
GALK1 catalyses a step that precedes the step catalysed by ATP5F1A; ATP5F1B; ATP5F1C; ATP5F1D; ATP5F1E; ATP5MC2; ATP5PB; MT-ATP6.